A KEGG ortholog group

## Functional classification
KEGG Orthology (KO) > Brite Hierarchies > Protein families: genetic information processing > Spliceosome
Spliceosome > Other splicing related proteins > Spliceosome associated proteins (SAPs) > RNA binding proteins (RBPs)

The ortholog described above: cold-inducible RNA-binding protein
KEGG ortholog K13195
Symbol: CIRBP

## Genes in model organisms
Homo sapiens (human): CIRBP
Mus musculus (house mouse): Cirbp
Arabidopsis thaliana (thale cress): AT2G27330, AT3G46020, AT5G59865
Rattus norvegicus (rat): Cirbp
Danio rerio (zebrafish): cirbpa, cirbpb
Oryza sativa japonica (Japanese rice): 4324297

## References
Yang R et al. Post-transcriptional regulation of thioredoxin by the stress inducible heterogenous ribonucleoprotein A18. Nucleic Acids Res 34:1224-36 (2006) doi:10.1093/nar/gkj519
